# zinc D-Ala-D-Ala carboxypeptidase
EC 3.4.17.14
Class: Hydrolases > Acting on peptide bonds (peptidases) > Metallocarboxypeptidases
Also called: Zn2+ G peptidase; D-alanyl-D-alanine hydrolase; D-alanyl-D-alanine-cleaving carboxypeptidase; DD-carboxypeptidase; G enzyme; DD-carboxypeptidase-transpeptidase

[Reaction]
  Cleavage of the bond: (Ac)2-L-lysyl-D-alanyl!D-alanine

[Pathways]
  Peptidoglycan biosynthesis (map00550)

[Comment]
  A zinc enzyme. Catalyses carboxypeptidation but not transpeptidation reactions involved in bacterial cell wall metabolism. Weakly inhibited by beta-lactams. In peptidase family M15. Distinct from EC 3.4.16.4, serine-type D-Ala-D-Ala carboxypeptidase.

[Orthologs]
  zinc D-Ala-D-Ala dipeptidase/carboxypeptidase (vanXY, K18866)
  zinc D-Ala-D-Ala carboxypeptidase (K08640)
  zinc D-Ala-D-Ala carboxypeptidase (vanY, K07260)

[History]
  EC 3.4.17.14 created 1992

[References]
  Dideberg O et al. Structure of a Zn2+-containing D-alanyl-D-alanine-cleaving carboxypeptidase at 2.5 A resolution. Nature 299:469-70 (1982) PMID:7121588
  Joris B et al. The complete amino acid sequence of the Zn2+-containing D-alanyl-D-alanine-cleaving carboxypeptidase of streptomyces albus G. Eur J Biochem 130:53-69 (1983) PMID:6825689
  Ghuysen JM et al. Bacterial wall peptidoglycan, DD-peptidases and beta-lactam antibiotics. Scand J Infect Dis Suppl 42:17-37 (1984) PMID:6597561
